EC 3.1.26.4: ribonuclease H (part 2 of 3)

Reaction catalysed:
- Endonucleolytic cleavage to 5'-phosphomonoester
Other names: endoribonuclease H; RNase H
Comments:
- Acts on RNA-DNA hybrids.
Class: Hydrolases (EC 3.-.-.-) > Acting on ester bonds (EC 3.1.-.-) > Endoribonucleases producing 5'-phosphomonoesters (EC 3.1.26.-)
Cofactors recorded on its proteins: Mg(2+) (1188), Mn(2+) (807), a divalent metal cation (3), Co(2+) (2), Ni(2+) (2)
Pathways recorded on its proteins:
- Nucleoside biosynthesis; alpha-ribazole biosynthesis; alpha-ribazole from 5,6-dimethylbenzimidazole (1)

- Gallid herpesvirus 2 (strain Chicken/Md5/ATCC VR-987) (GaHV-2) (Marek's disease herpesvirus type 1): MDV043 (Q9E6N9)
- Geobacillus kaustophilus (strain HTA426): rnhB (Q5L0P0), rnhC (Q5KWF4)
- Geobacillus sp. (strain WCH70): rnhB (C5D8U9), rnhC (C5D5R2)
- Geobacillus thermodenitrificans (strain NG80-2): rnhB (A4IM80)
- Geobacter metallireducens (strain ATCC 53774 / DSM 7210 / GS-15): rnhB (Q39RP1), rnhA (Q39X47)
- Geobacter sp. (strain M21): rnhB (C6E5I4)
- Geobacter sulfurreducens (strain ATCC 51573 / DSM 12127 / PCA): rnhB (Q74FG0), rnhA (Q74BH0)
- Geotalea daltonii (strain DSM 22248 / JCM 15807 / FRC-32) (Geobacter daltonii): rnhB (B9M597)
- Geotalea uraniireducens (strain Rf4) (Geobacter uraniireducens): rnhB (A5G7Z2), rnhA (A5G5F6)
- Gibbon ape leukemia virus (GALV): pol (P21414)
- Gibbon hepatitis B virus subtype ayw3q (isolate Hope) (HBVgbn): P (P87744)
- Gluconacetobacter diazotrophicus (strain ATCC 49037 / DSM 5601 / CCUG 37298 / CIP 103539 / LMG 7603 / PAl5): rnhB (A9H3E2)
- Gluconobacter oxydans (strain 621H) (Gluconobacter suboxydans): rnhB (Q5FU18), rnhA (Q5FUH9)
- Gorilla hepatitis B virus (isolate Cameroon/gor97) (HBVgor): P (Q9YPV8)
- Granulibacter bethesdensis (strain ATCC BAA-1260 / CGDNIH1): rnhB (Q0BQZ6), rnhA (Q0BQX7)
- Ground squirrel hepatitis virus (strain 27) (GSHV): P (P03161)
- Haemophilus ducreyi (strain 35000HP / ATCC 700724): rnhB (Q7VMF2), rnhA (Q7VM15)
- Haemophilus influenzae (strain 86-028NP): rnhB (Q4QLM7), rnhA (Q4QP49)
- Haemophilus influenzae (strain ATCC 51907 / DSM 11121 / KW20 / Rd): rnhB (P43808), rnhA (P43807)
- Haemophilus influenzae (strain PittEE): rnhB (A5UD45)
- Haemophilus influenzae (strain PittGG): rnhB (A5UII7), rnhA (A5UFU3)
- Hahella chejuensis (strain KCTC 2396): rnhB (Q2SBR2), rnhA (Q2SJ45)
- Halalkalibacterium halodurans (strain ATCC BAA-125 / DSM 18197 / FERM 7344 / JCM 9153 / C-125) (Bacillus halodurans): rnhA (Q9KEI9), rnhB (Q9Z9S0)
- Haloarcula marismortui (strain ATCC 43049 / DSM 3752 / JCM 8966 / VKM B-1809) (Halobacterium marismortui): rnhB (Q5UXT4)
- Halobacterium salinarum (strain ATCC 29341 / DSM 671 / R1): rnhB (B0R6T4)
- Halobacterium salinarum (strain ATCC 700922 / JCM 11081 / NRC-1) (Halobacterium halobium): rnhB (Q9HNR3), rnhA (Q9HSF6)
- Halorhodospira halophila (strain DSM 244 / SL1) (Ectothiorhodospira halophila (strain DSM 244 / SL1)): rnhB (A1WX09), rnhA (A1WXD7)
- Hamiltonella defensa subsp. Acyrthosiphon pisum (strain 5AT): rnhB (C4K435)
- Hamster intracisternal a-particle H18 (IAP-H18): pol (P04026)
- Helicobacter acinonychis (strain Sheeba): rnhB (Q17ZE2), rnhA (Q17XJ7)
- Helicobacter pylori (strain ATCC 700392 / 26695) (Campylobacter pylori): rnhB (P56121), rnhA (P56120)
- Helicobacter pylori (strain DSM 105292 / G27): rnhB (B5Z8X1)
- Helicobacter pylori (strain HPAG1): rnhB (Q1CRT7), rnhA (Q1CTK9)
- Helicobacter pylori (strain J99 / ATCC 700824) (Campylobacter pylori J99): rnhB (Q9ZJR1), rnhA (Q9ZLH3)
- Helicobacter pylori (strain P12): rnhB (B6JNG1)
- Helicobacter pylori (strain Shi470): rnhB (B2UV86)
- Hepatitis B virus genotype A1 subtype adw (isolate Philippines/pFDW294/1988) (HBV-A): P (Q02314)
- Hepatitis B virus genotype A1 subtype adw2 (isolate South Africa/84/2001) (HBV-A): P (Q91C36)
- Hepatitis B virus genotype A2 (isolate Japan/11D11HCCW/1998) (HBV-A): P (O91533)
- Hepatitis B virus genotype A2 subtype adw (isolate Japan/Nishioka/1983) (HBV-A): P (P03158)
- Hepatitis B virus genotype A2 subtype adw2 (isolate Germany/991/1990) (HBV-A): P (P17100)
- Hepatitis B virus genotype A2 subtype adw2 (strain Rutter 1979) (HBV-A): P (P03159)
- Hepatitis B virus genotype A3 (isolate Cameroon/CMR711/1994) (HBV-A): P (Q4R1R9)
- Hepatitis B virus genotype A3 (isolate Cameroon/CMR983/1994) (HBV-A): P (Q4R1S7)
- Hepatitis B virus genotype B/C subtype adw (isolate Okinawa/pODW282/1998) (HBV-B): P (P17395)
- Hepatitis B virus genotype B1 (isolate Japan/Ry30/2002) (HBV-B): P (P0C676)
- Hepatitis B virus genotype B1 (isolate Japan/Yamagata-2/1998) (HBV-B): P (Q9QBF1)
- Hepatitis B virus genotype B1 subtype adw (isolate Japan/pJDW233/1988) (HBV-B): P (P17394)
- Hepatitis B virus genotype B2 (isolate Indonesia/pIDW420/1988) (HBV-B): P (P17393)
- Hepatitis B virus genotype B2 (isolate Vietnam/16091/1992) (HBV-B): P (Q9PX62)
- Hepatitis B virus genotype B2 (isolate Vietnam/9873/1997) (HBV-B): P (Q9QAB8)
- Hepatitis B virus genotype B2 subtype adw (isolate China/patient4/1996) (HBV-B): P (Q67925)
- Hepatitis B virus genotype C (isolate Vietnam/3270/2000) (HBV-C): P (Q9E6S5)
- Hepatitis B virus genotype C subtype ad (isolate Japan/S-179/1988) (HBV-C): P (P03157)
- Hepatitis B virus genotype C subtype adr (isolate Japan/A4/1994) (HBV-C): P (Q81165)
- Hepatitis B virus genotype C subtype adr (isolate Japan/Nishioka/1983) (HBV-C): P (P0C688)
- Hepatitis B virus genotype C subtype adr (isolate Korea/Kim/1989) (HBV-C): P (P31870)
- Hepatitis B virus genotype C subtype adr (strain Japan/adr4/1983) (HBV-C): P (P12933)
- Hepatitis B virus genotype C subtype ar (isolate Japan/S-207/1988) (HBV-C): P (Q9YZR5)
- Hepatitis B virus genotype C subtype ayr (isolate Human/Japan/Okamoto/-) (HBV-C): P (Q69028)
- Hepatitis B virus genotype C subtype ayw (isolate Australia/AustRC/1992) (HBV-C): P (P0C690)
- Hepatitis B virus genotype C subtype ayw (isolate China/Tibet127/2002) (HBV-C): P (Q913A7)
- Hepatitis B virus genotype D (isolate France/alpha1/1989) (HBV-D): P (P24024)
- Hepatitis B virus genotype D (isolate Germany/1-91/1991) (HBV-D): P (O56655)
- Hepatitis B virus genotype D subtype adw (isolate United Kingdom/adyw/1979) (HBV-D): P (P03155)
- Hepatitis B virus genotype D subtype ayw (isolate Australia/AustKW/1991) (HBV-D): P (P0C679)
- Hepatitis B virus genotype D subtype ayw (isolate France/Tiollais/1979) (HBV-D): P (P03156)
- Hepatitis B virus genotype D subtype ayw (isolate Italy/CI/1992) (HBV-D): P (Q67878)
- Hepatitis B virus genotype D subtype ayw (isolate Japan/JYW796/1988) (HBV-D): P (Q9QMI1)
- Hepatitis B virus genotype E (isolate Chimpanzee/Ch195/1999) (HBV-E): P (Q9QAW8)
- Hepatitis B virus genotype E (isolate Cote d'Ivoire/ABI-129/2003) (HBV-E): P (Q80IU7)
- Hepatitis B virus genotype E (isolate Cote d'Ivoire/ABI-212/2003) (HBV-E): P (Q80IU4)
- Hepatitis B virus genotype E subtype ayw4 (isolate Kou) (HBV-E): P (Q69602)
- Hepatitis B virus genotype F1 (isolate Argentina/sa11/2000) (HBV-F): P (Q99HS4)
- Hepatitis B virus genotype F1 subtype adw4 (isolate El Salvador/1116Sal/1997) (HBV-F): P (Q8JMY4)
- Hepatitis B virus genotype F2 (isolate Argentina/sa16/2000) (HBV-F): P (Q99HR5)
- Hepatitis B virus genotype F2 (isolate Brazil/w4B) (HBV-F): P (Q05486)
- Hepatitis B virus genotype F2 subtype adw4q (isolate Senegal/9203) (HBV-F): P (Q69605)
- Hepatitis B virus genotype G (isolate IG29227/2000) (HBV-G): P (Q9IBI4)
- Hepatitis B virus genotype G (isolate United States/USG17/2002) (HBV-G): P (Q8QZQ2)
- Hepatitis B virus genotype H (isolate United States/LAS2523/2002) (HBV-H): P (Q8JMY7)
- Hepatitis B virus genotype H subtype adw4 (isolate Nicaragua/1853Nic/1997) (HBV-H): P (Q8JN08)
- Hepatitis B virus genotype H subtype adw4 (isolate Nicaragua/2928Nic/1997) (HBV-H): P (Q8JMZ7)
- Herminiimonas arsenicoxydans: rnhB (A4G4T5), rnhA (A4G7G3)
- Heron hepatitis B virus (HHBV): P (P13846)
- Herpetosiphon aurantiacus (strain ATCC 23779 / DSM 785 / 114-95): rnhB (A9B6H3)
- Histophilus somni (strain 129Pt) (Haemophilus somnus): rnhB (Q0I4M6)
- Histophilus somni (strain 2336) (Haemophilus somnus): rnhB (B0UW63)
- Homo sapiens (Human): HERVK_113 (P63132), ERVK-10 (P10266), ERVK-11 (Q9UQG0), ERVK-18 (Q9QC07), ERVK-19 (Q9WJR5), ERVK-25 (P63136), ERVK-6 (Q9BXR3), ERVK-7 (P63135), ERVK-8 (P63133), ERVK-9 (P63128), RNASEH1 (O60930), RNASEH2A (O75792)
- Human T-cell leukemia virus 1 (isolate Caribbea HS-35 subtype A) (HTLV-1): gag-pro-pol (P14078)
- Human T-cell leukemia virus 1 (isolate Melanesia mel5 subtype C) (HTLV-1): gag-pro-pol (P0C211)
- Human T-cell leukemia virus 1 (strain Japan ATK-1 subtype A) (HTLV-1): gag-pro-pol (P03362)
- Human T-cell leukemia virus 2 (HTLV-2): gag-pro-pol (P03363)
- Human T-cell leukemia virus 3 (strain 2026ND) (HTLV-3): gag-pro-pol (Q0R5R2)
- Human T-cell leukemia virus 3 (strain Pyl43) (HTLV-3): gag-pro-pol (Q4U0X6)
- Human herpesvirus 1 (strain 17) (HHV-1) (Human herpes simplex virus 1): UL30 (P04293)
- Human herpesvirus 1 (strain Angelotti) (HHV-1) (Human herpes simplex virus 1): UL30 (P07917)
- Human herpesvirus 1 (strain KOS) (HHV-1) (Human herpes simplex virus 1): UL30 (P04292)
- Human herpesvirus 1 (strain SC16) (HHV-1) (Human herpes simplex virus 1): UL30 (P09854)
- Human herpesvirus 2 (strain 186) (HHV-2) (Human herpes simplex virus 2): UL30 (P07918)
- Human herpesvirus 2 (strain HG52) (HHV-2) (Human herpes simplex virus 2): UL30 (P89453)
- Human herpesvirus 8 type P (isolate GK18) (HHV-8) (Kaposi's sarcoma-associated herpesvirus): ORF9 (Q2HRD0)
- Human spumaretrovirus (SFVcpz(hu)) (Human foamy virus): pol (P14350)
- Hydrogenovibrio crunogenus (strain DSM 25203 / XCL-2) (Thiomicrospira crunogena): rnhB (Q31G56), rnhA (Q31H49)
- Hyperthermus butylicus (strain DSM 5456 / JCM 9403 / PLM1-5): rnhB (A2BL34)
- Hyphomonas neptunium (strain ATCC 15444): rnhB (Q0BYK9), rnhA (Q0C3M1)
- Idiomarina loihiensis (strain ATCC BAA-735 / DSM 15497 / L2-TR): rnhB (Q5QZK7), rnhA (Q5QZL3)
- Jannaschia sp. (strain CCS1): rnhB (Q28VF4), rnhA (Q28V43)
- Janthinobacterium sp. (strain Marseille) (Minibacterium massiliensis): rnhB (A6SZN7), rnhA (A6SXA4)
- Kineococcus radiotolerans (strain ATCC BAA-149 / DSM 14245 / SRS30216): rnhB (A6W7V4)
- Klebsiella pneumoniae subsp. pneumoniae (strain ATCC 700721 / MGH 78578): rnhB (A6T4Y5), rnhA (A6T512)
- Klebsiella variicola (strain 342) (Klebsiella pneumoniae): rnhB (B5Y1I8), rnhA (B5Y1G2)
- Koala retrovirus (KoRV): pro-pol (Q9TTC1)
- Koribacter versatilis (strain Ellin345): rnhB (Q1IMM1)
- Lachnoclostridium phytofermentans (strain ATCC 700394 / DSM 18823 / ISDg) (Clostridium phytofermentans): rnhB (A9KLL7), rnhA (A9KLJ9)
- Lacticaseibacillus casei (strain BL23) (Lactobacillus casei): rnhB (B3WEA2)
- Lacticaseibacillus paracasei (strain ATCC 334 / BCRC 17002 / CCUG 31169 / CIP 107868 / KCTC 3260 / NRRL B-441) (Lactobacillus paracasei): rnhB (Q039E6)
- Lactiplantibacillus plantarum (strain ATCC BAA-793 / NCIMB 8826 / WCFS1) (Lactobacillus plantarum): rnhB (Q88W20)
- Lactobacillus acidophilus (strain ATCC 700396 / NCK56 / N2 / NCFM): rnhB (Q5FKE4)
- Lactobacillus delbrueckii subsp. bulgaricus (strain ATCC 11842 / DSM 20081 / BCRC 10696 / JCM 1002 / NBRC 13953 / NCIMB 11778 / NCTC 12712 / WDCM 00102 / Lb 14): rnhB (Q1G9U8)
- Lactobacillus delbrueckii subsp. bulgaricus (strain ATCC BAA-365 / Lb-18): rnhB (Q049Z9)
- Lactobacillus gasseri (strain ATCC 33323 / DSM 20243 / BCRC 14619 / CIP 102991 / JCM 1131 / KCTC 3163 / NCIMB 11718 / NCTC 13722 / AM63): rnhB (Q043R9)
- Lactobacillus helveticus (strain DPC 4571): rnhB (A8YV45)
- Lactobacillus johnsonii (strain CNCM I-12250 / La1 / NCC 533): rnhB (Q74JK1)
- Lactococcus lactis subsp. cremoris (strain MG1363): rnhB (O30415), rnhC (A2RP65)
- Lactococcus lactis subsp. cremoris (strain SK11): rnhB (Q02YP2), rnhC (Q02VL7)
- Lactococcus lactis subsp. lactis (strain IL1403) (Streptococcus lactis): rnhB (Q9CG17), rnhC (Q9CDG3)
- Laribacter hongkongensis (strain HLHK9): rnhB (C1D4C1)
- Latilactobacillus sakei subsp. sakei (strain 23K) (Lactobacillus sakei subsp. sakei): rnhB (Q38WY6)
- Lawsonia intracellularis (strain PHE/MN1-00): rnhB (Q1MRU8)
- Legionella pneumophila (strain Corby): rnhB (A5IBL5), rnhA (A5IBM5)
- Legionella pneumophila (strain Lens): rnhB (Q5WWX5), rnhA (Q5WWW5)
- Legionella pneumophila (strain Paris): rnhB (Q5X5J3), rnhA (Q5X5I2)
- Legionella pneumophila subsp. pneumophila (strain Philadelphia 1 / ATCC 33152 / DSM 7513): rnhB (Q5ZVR7), rnhA (Q5ZVQ7)
- Leuconostoc citreum (strain KM20): rnhB (B1MZ17), rnhC (B1MXB1)
- Leuconostoc mesenteroides subsp. mesenteroides (strain ATCC 8293 / DSM 20343 / BCRC 11652 / CCM 1803 / JCM 6124 / NCDO 523 / NBRC 100496 / NCIMB 8023 / NCTC 12954 / NRRL B-1118 / 37Y): rnhB (Q03Y48), rnhC (Q03VG4)
- Levilactobacillus brevis (strain ATCC 367 / BCRC 12310 / CIP 105137 / JCM 1170 / LMG 11437 / NCIMB 947 / NCTC 947) (Lactobacillus brevis): rnhB (Q03S83)
- Ligilactobacillus salivarius (strain UCC118) (Lactobacillus salivarius): rnhB (Q1WU07)
- Limosilactobacillus fermentum (strain NBRC 3956 / LMG 18251) (Lactobacillus fermentum): rnhB (B2GC51), rnhC (B2GB29)
- Limosilactobacillus reuteri (strain DSM 20016) (Lactobacillus reuteri): rnhB (A5VJL7)
- Limosilactobacillus reuteri subsp. reuteri (strain JCM 1112) (Lactobacillus reuteri): rnhB (B2G731)
- Listeria innocua serovar 6a (strain ATCC BAA-680 / CLIP 11262): rnhB (Q92C79), rnhC (Q92CI0)
- Listeria monocytogenes serotype 4a (strain HCC23): rnhB (B8DHN2)
- Listeria monocytogenes serotype 4b (strain CLIP80459): rnhB (C1L2I1), rnhC (C1L2D3)
- Listeria monocytogenes serotype 4b (strain F2365): rnhB (Q720E8), rnhC (Q720K1)
- Listeria monocytogenes serovar 1/2a (strain ATCC BAA-679 / EGD-e): rnhB (Q8Y7K4), rnhC (Q8Y7P5)
- Listeria welshimeri serovar 6b (strain ATCC 35897 / DSM 20650 / CCUG 15529 / CIP 8149 / NCTC 11857 / SLCC 5334 / V8): rnhB (A0AI76)
- Lysinibacillus sphaericus (strain C3-41): rnhC (B1HW99)
- Macrococcoides caseolyticum (strain JCSC5402) (Macrococcus caseolyticus): rnhB (B9EBC6), rnhC (B9E764)
- Maedi visna virus (strain 1514 / clone LV1-1KS1) (MVV) (Visna lentivirus): pol (P23426)
- Maedi visna virus (strain 1514 / clone LV1-1KS2) (MVV) (Visna lentivirus): pol (P23427)
- Maedi visna virus (strain 1514) (MVV) (Visna lentivirus): pol (P03370)
- Maedi visna virus (strain KV1772) (MVV) (Visna lentivirus): pol (P35956)
- Magnetococcus marinus (strain ATCC BAA-1437 / JCM 17883 / MC-1): rnhB (A0L4Z0)
- Mannheimia succiniciproducens (strain KCTC 0769BP / MBEL55E): rnhB (Q65VI0), rnhA (Q65S82)
- Maricaulis maris (strain MCS10) (Caulobacter maris): rnhB (Q0AMK3), rnhA (Q0AMI4)
- Marinobacter nauticus (strain ATCC 700491 / DSM 11845 / VT8) (Marinobacter aquaeolei): rnhB (A1U3P0), rnhA (A1U0U9)
- Marinomonas sp. (strain MWYL1): rnhB (A6VUT6)
- Mason-Pfizer monkey virus (MPMV) (Simian Mason-Pfizer virus): gag-pro-pol (P07572)
- Mesorhizobium japonicum (strain LMG 29417 / CECT 9101 / MAFF 303099) (Mesorhizobium loti (strain MAFF 303099)): rnhB (Q986D0), rnhA (Q985W1)
- Methanobrevibacter smithii (strain ATCC 35061 / DSM 861 / OCM 144 / PS): rnhB (A5ULV6)
- Methanocaldococcus jannaschii (strain ATCC 43067 / DSM 2661 / JAL-1 / JCM 10045 / NBRC 100440) (Methanococcus jannaschii): rnhB (Q57599)
- Methanocella arvoryzae (strain DSM 22066 / NBRC 105507 / MRE50): rnhB (Q0W5R8)
- Methanococcoides burtonii (strain DSM 6242 / NBRC 107633 / OCM 468 / ACE-M): rnhB (Q12YN9)
- Methanococcus aeolicus (strain ATCC BAA-1280 / DSM 17508 / OCM 812 / Nankai-3): rnhB (A6UUM1)
- Methanococcus maripaludis (strain C5 / ATCC BAA-1333): rnhB (A4FWE5)
- Methanococcus maripaludis (strain C6 / ATCC BAA-1332): rnhB (A9A9T9)
- Methanococcus maripaludis (strain C7 / ATCC BAA-1331): rnhB (A6VGW0)
- Methanococcus maripaludis (strain DSM 14266 / JCM 13030 / NBRC 101832 / S2 / LL): rnhB (Q6LXH7)
- Methanococcus vannielii (strain ATCC 35089 / DSM 1224 / JCM 13029 / OCM 148 / SB): rnhB (A6UQ18)
- Methanocorpusculum labreanum (strain ATCC 43576 / DSM 4855 / Z): rnhB (A2STJ6)
- Methanopyrus kandleri (strain AV19 / DSM 6324 / JCM 9639 / NBRC 100938): rnhB (Q8TYV5)
- Methanoregula boonei (strain DSM 21154 / JCM 14090 / 6A8): rnhB (A7I9P7)
- Methanosarcina acetivorans (strain ATCC 35395 / DSM 2834 / JCM 12185 / C2A): rnhB (Q8TPF4)
- Methanosarcina barkeri (strain Fusaro / DSM 804): rnhB (Q468N6)
- Methanosarcina mazei (strain ATCC BAA-159 / DSM 3647 / Goe1 / Go1 / JCM 11833 / OCM 88) (Methanosarcina frisia): rnhB (Q8PTA3)
- Methanosphaera stadtmanae (strain ATCC 43021 / DSM 3091 / JCM 11832 / MCB-3): rnhB (Q2NEI6)
- Methanospirillum hungatei JF-1 (strain ATCC 27890 / DSM 864 / NBRC 100397 / JF-1): rnhB (Q2FP80)
- Methanothermobacter thermautotrophicus (strain ATCC 29096 / DSM 1053 / JCM 10044 / NBRC 100330 / Delta H) (Methanobacterium thermoautotrophicum): rnhB (O27102)
- Methanothrix thermoacetophila (strain DSM 6194 / JCM 14653 / NBRC 101360 / PT) (Methanosaeta thermophila): rnhB (A0B796)
- Methylibium petroleiphilum (strain ATCC BAA-1232 / LMG 22953 / PM1): rnhB1 (A2SMZ3), rnhB2 (A2SH85)
- Methylobacillus flagellatus (strain ATCC 51484 / DSM 6875 / VKM B-1610 / KT): rnhB (Q1H153), rnhA (Q1H190)
- Methylococcus capsulatus (strain ATCC 33009 / NCIMB 11132 / Bath): rnhB (Q604U3), rnhA (Q60AW8)
- Methylorubrum extorquens (strain PA1) (Methylobacterium extorquens): rnhA (A9W185)
- Microcystis aeruginosa (strain NIES-843 / IAM M-2473): rnhB (B0JV09)
- Moloney murine leukemia virus (isolate Shinnick) (MoMLV): gag-pol (P03355)
- Moorella thermoacetica (strain ATCC 39073 / JCM 9320): rnhB (Q2RJU8), rnhA (Q2RKU0)
- Mouse intracisternal a-particle IL3 (IAP-IL3): P12894
- Mouse intracisternal a-particle MIA14 (IAP-MIA14): pol (P11368)
- Mouse mammary tumor virus (strain BR6) (MMTV): gag-pro-pol (P03365)
- Mouse mammary tumor virus (strain C3H) (MMTV): gag-pro-pol (P11283)
- Murine leukemia virus (strain BM5 eco): gag-pol (Q7SVK7)
- Mus musculus (Mouse): Rnaseh1 (O70338), Rnaseh2a (Q9CWY8)
- Mycobacterium avium (strain 104): rnhB (A0QJ41)
- Mycobacterium bovis (strain ATCC BAA-935 / AF2122/97): rnhB (Q7TXM7)
- Mycobacterium bovis (strain BCG / Pasteur 1173P2): rnhB (A1KMP6)
- Mycobacterium bovis (strain BCG / Tokyo 172 / ATCC 35737 / TMC 1019): rnhB (C1AG17)
- Mycobacterium leprae (strain Br4923): rnhB (B8ZRW3)
- Mycobacterium leprae (strain TN): rnhB (O33022)
- Mycobacterium marinum (strain ATCC BAA-535 / M): rnhB (B2HJL9)
- Mycobacterium sp. (strain JLS): rnhB (A3PXW3)
- Mycobacterium sp. (strain KMS): rnhB (A1UEF9)
- Mycobacterium sp. (strain MCS): rnhB (Q1BAK3)
- Mycobacterium tuberculosis (strain ATCC 25177 / H37Ra): rnhB (A5U6Q7)
- Mycobacterium tuberculosis (strain ATCC 25618 / H37Rv): rnhB (P9WH01), Rv2228c (P9WLH5)
- Mycobacterium tuberculosis (strain CDC 1551 / Oshkosh): rnhB (P9WH00)
- Mycobacterium ulcerans (strain Agy99): rnhB (A0PQ70)
- Mycobacteroides abscessus (strain ATCC 19977 / DSM 44196 / CCUG 20993 / CIP 104536 / JCM 13569 / NCTC 13031 / TMC 1543 / L948) (Mycobacterium abscessus): rnhB (B1MDH9)
- Mycolicibacterium gilvum (strain PYR-GCK) (Mycobacterium gilvum (strain PYR-GCK)): rnhB (A4TE84), rnhA (A4T6Y5)
- Mycolicibacterium paratuberculosis (strain ATCC BAA-968 / K-10) (Mycobacterium paratuberculosis): rnhB (Q73VP3)
- Mycolicibacterium smegmatis (Mycobacterium smegmatis): rnhA (Q07705)
- Mycolicibacterium smegmatis (strain ATCC 700084 / mc(2)155) (Mycobacterium smegmatis): rnhB (A0QV44), rnhA (A0R3Q8)
- Mycolicibacterium vanbaalenii (strain DSM 7251 / JCM 13017 / BCRC 16820 / KCTC 9966 / NRRL B-24157 / PYR-1) (Mycobacterium vanbaalenii): rnhB (A1T759)
- Mycoplasma capricolum subsp. capricolum (strain California kid / ATCC 27343 / NCTC 10154): rnhB (Q2SRV0)
- Mycoplasma mycoides subsp. mycoides SC (strain CCUG 32753 / NCTC 10114 / PG1): rnhB (Q6MTH8)
- Mycoplasmoides genitalium (strain ATCC 33530 / DSM 19775 / NCTC 10195 / G37) (Mycoplasma genitalium): rnhC (P47441)
- Mycoplasmoides pneumoniae (strain ATCC 29342 / M129 / Subtype 1) (Mycoplasma pneumoniae): rnhC (P75446)
- Myxococcus xanthus (strain DK1622): rnhB (Q1D980)
- Nanoarchaeum equitans (strain Kin4-M): rnhB (Q74MH3)
- Natranaerobius thermophilus (strain ATCC BAA-1301 / DSM 18059 / JW/NM-WN-LF): rnhB (B2A2P0)
- Natronomonas pharaonis (strain ATCC 35678 / DSM 2160 / CIP 103997 / JCM 8858 / NBRC 14720 / NCIMB 2260 / Gabara) (Halobacterium pharaonis): rnhB (Q3IRF6)
- Neisseria gonorrhoeae (strain ATCC 700825 / FA 1090): rnhB (Q5F5X9), rnhA (Q5F7K9)
- Neisseria meningitidis serogroup A / serotype 4A (strain DSM 15465 / Z2491): rnhB (Q9JX40), rnhA (Q9JTD9)
- Neisseria meningitidis serogroup B (strain ATCC BAA-335 / MC58): rnhB (Q9K1G1), rnhA (Q9JYE5)
- Neisseria meningitidis serogroup C (strain 053442): rnhB (A9M3R5)
- Neisseria meningitidis serogroup C / serotype 2a (strain ATCC 700532 / DSM 15464 / FAM18): rnhB (A1KRM4), rnhA (A1KV38)
- Neurospora crassa (strain ATCC 24698 / 74-OR23-1A / CBS 708.71 / DSM 1257 / FGSC 987): rnh-201 (Q9P5X8)
- Nitratidesulfovibrio vulgaris (strain ATCC 29579 / DSM 644 / CCUG 34227 / NCIMB 8303 / VKM B-1760 / Hildenborough) (Desulfovibrio vulgaris): rnhB (Q72DU5), rnhA (Q72E89)
- Nitratidesulfovibrio vulgaris (strain DP4) (Desulfovibrio vulgaris): rnhB (A1VFE7), rnhA (A1VFS4)
- Nitratidesulfovibrio vulgaris (strain DSM 19637 / Miyazaki F) (Desulfovibrio vulgaris): rnhA (B8DIU7)
- Nitrobacter hamburgensis (strain DSM 10229 / NCIMB 13809 / X14): rnhB (Q1QIJ1), rnhA (Q1QH30)
- Nitrobacter winogradskyi (strain ATCC 25391 / DSM 10237 / CIP 104748 / NCIMB 11846 / Nb-255): rnhB (Q3SPE0), rnhA (Q3SP51)
- Nitrosococcus oceani (strain ATCC 19707 / BCRC 17464 / JCM 30415 / NCIMB 11848 / C-107): rnhB (Q3J9L3), rnhA (Q3J7D4)
- Nitrosomonas europaea (strain ATCC 19718 / CIP 103999 / KCTC 2705 / NBRC 14298): rnhB (Q82U06), rnhA (Q82XV8)
- Nitrosomonas eutropha (strain DSM 101675 / C91 / Nm57): rnhB (Q0AEI5), rnhA (Q0AE34)
- Nitrosospira multiformis (strain ATCC 25196 / NCIMB 11849 / C 71): rnhB (Q2YB96), rnhA (Q2Y8K1)
- Nocardia farcinica (strain IFM 10152): rnhB (Q5YS47)
- Nocardioides sp. (strain ATCC BAA-499 / JS614): rnhB (A1SLS0)
- Nostoc sp. (strain PCC 7120 / SAG 25.82 / UTEX 2576): rnhB (Q8YP68)
- Novosphingobium aromaticivorans (strain ATCC 700278 / DSM 12444 / CCUG 56034 / CIP 105152 / NBRC 16084 / F199): rnhB (Q2G794), rnhA (Q2G9E3)
- Oceanobacillus iheyensis (strain DSM 14371 / CIP 107618 / JCM 11309 / KCTC 3954 / HTE831): rnhB (Q8EQZ4), rnhC (Q8EPH7)
- Oleidesulfovibrio alaskensis (strain ATCC BAA-1058 / DSM 17464 / G20) (Desulfovibrio alaskensis): rnhB (Q313K1), rnhA (Q30X61)
- Orangutan hepatitis B virus (isolate Somad) (HBVoru): P (Q9J5S2)
- Orientia tsutsugamushi (strain Boryong) (Rickettsia tsutsugamushi): rnhB (A5CDI4), rnhA (A5CEP5)
- Orientia tsutsugamushi (strain Ikeda) (Rickettsia tsutsugamushi): rnhB (B3CUN5)
- Parabacteroides distasonis (strain ATCC 8503 / DSM 20701 / CIP 104284 / JCM 5825 / NCTC 11152): rnhB (A6LHT2)
- Paraburkholderia phytofirmans (strain DSM 17436 / LMG 22146 / PsJN) (Burkholderia phytofirmans): rnhB (B2T5I0)
- Paraburkholderia xenovorans (strain LB400): rnhB (Q13XD0)
- Paracidovorax citrulli (strain AAC00-1) (Acidovorax citrulli): rnhB (A1TN83), rnhA (A1TQI7)
- Paracoccus denitrificans (strain Pd 1222): rnhB (A1B3V0), rnhA (A1B840)
- Parafrankia sp. (strain EAN1pec): rnhB (A8L6C6)
- Paramagnetospirillum magneticum (strain ATCC 700264 / AMB-1) (Magnetospirillum magneticum): rnhB (Q50412), rnhA (Q2W9A9)
- Parasynechococcus marenigrum (strain WH8102): rnhB (Q7U4C6)
- Parvibaculum lavamentivorans (strain DS-1 / DSM 13023 / NCIMB 13966): rnhB (A7HQZ3), rnhA (A7HQX4)
- Pasteurella multocida (strain Pm70): rnhB (P57986), rnhA (P57813)
- Pectobacterium atrosepticum (strain SCRI 1043 / ATCC BAA-672) (Erwinia carotovora subsp. atroseptica): rnhB (Q6D8C9), rnhA (Q6D1V7)
- Pectobacterium carotovorum subsp. carotovorum (strain PC1): rnhB (C6DAJ7), rnhA (C6DC65)
- Pediococcus pentosaceus (strain ATCC 25745 / CCUG 21536 / LMG 10740 / 183-1w): rnhB (Q03FJ5)
- Pelagibacter ubique (strain HTCC1062): rnhB (Q4FPF7)
- Pelobacter propionicus (strain DSM 2379 / NBRC 103807 / OttBd1): rnhB (A1AMZ7), rnhA (A1AT66)
- Pelodictyon phaeoclathratiforme (strain DSM 5477 / BU-1): rnhB (B4SAK8)
- Pelotomaculum thermopropionicum (strain DSM 13744 / JCM 10971 / SI): rnhB (A5D1I3)
- Phenylobacterium zucineum (strain HLK1): rnhA (B4R8T3)
- Phocaeicola vulgatus (strain ATCC 8482 / DSM 1447 / JCM 5826 / CCUG 4940 / NBRC 14291 / NCTC 11154) (Bacteroides vulgatus): rnhB (A6L046)
- Photobacterium profundum (strain SS9): rnhB (Q6LN38)
- Photorhabdus laumondii subsp. laumondii (strain DSM 15139 / CIP 105565 / TT01) (Photorhabdus luminescens subsp. laumondii): rnhB (Q7N8N3), rnhA (Q7N807)
- Photorhabdus luminescens (Xenorhabdus luminescens): rnhA (Q8GF77)
- Phytoplasma mali (strain AT): rnhC (B3R0F3)
- Picrophilus torridus (strain ATCC 700027 / DSM 9790 / JCM 10055 / NBRC 100828 / KAW 2/3): rnhB (Q6KZK4)
- Polaromonas naphthalenivorans (strain CJ2): rnhB (A1VN54), rnhA (A1VMW5)
- Polaromonas sp. (strain JS666 / ATCC BAA-500): rnhB (Q12A45), rnhA (Q12B88)
- Polynucleobacter asymbioticus (strain DSM 18221 / CIP 109841 / QLW-P1DMWA-1) (Polynucleobacter necessarius subsp. asymbioticus): rnhB (A4SYT7), rnhA (A4SXM6)
- Polynucleobacter necessarius subsp. necessarius (strain STIR1): rnhB (B1XTV7)
- Porphyromonas gingivalis (strain ATCC 33277 / DSM 20709 / CIP 103683 / JCM 12257 / NCTC 11834 / 2561): rnhB (B2RIU1)
- Porphyromonas gingivalis (strain ATCC BAA-308 / W83): rnhB (Q51832)
- Prochlorococcus marinus (strain AS9601): rnhB (A2BT77)
- Prochlorococcus marinus (strain MIT 9215): rnhB (A8G702)
- Prochlorococcus marinus (strain MIT 9301): rnhB (A3PEZ1)
- Prochlorococcus marinus (strain MIT 9303): rnhB (A2CC94)
- Prochlorococcus marinus (strain MIT 9312): rnhB (Q318P1)
- Prochlorococcus marinus (strain MIT 9313): rnhB (Q7V4Z5)
- Prochlorococcus marinus (strain MIT 9515): rnhB (A2BYM8)
- Prochlorococcus marinus (strain NATL1A): rnhB (A2C4T9), rnhA (A2C030)
- Prochlorococcus marinus (strain NATL2A): rnhB (Q46IX0), rnhA (Q46HH3)
